Antibiotic biosynthesis in Streptomyces thioluteus

Class: Antibiotic biosynthesis

Member: 4-aminobenzoate N-oxygenase, gene aurF, UniProt Q70KH9, EC 1.14.99.68
  4-aminobenzoate + AH2 + 2 O2 => 4-nitrobenzoate + A + 2 H2O [RHEA:58888] PMID:15038705, PMID:16927313, PMID:18458342, PMID:19731912, PMID:20798054
  Cofactors: Fe(2+)
  Evidence for the pathway: experimental (PMID:14700630, PMID:15038705)
Member: Luteothin monooxygenase, gene aurH, UniProt Q70KH6, EC 1.14.15.37
  luteothin + 4 reduced [2Fe-2S]-[ferredoxin] + 2 O2 + 4 H(+) => aureothin + 4 oxidized [2Fe-2S]-[ferredoxin] + 3 H2O [RHEA:58824] PMID:18855960, PMID:21280577, PMID:15612710
  Cofactors: heme b
  Function: Bifunctional cytochrome P450 protein involved in the biosynthesis of the antibiotic aureothin, a nitroaryl polyketide metabolite with antifungal, cytotoxic and insecticidal activities (PubMed:15612710, PubMed:18855960). Catalyzes the hydroxylation of luteothin (also called deoxyaureothin), leading to the formation of the intermediate (7R)-7-hydroxydeoxyaureothin, followed by the formation of the aureothin tetrahydrofuran ring, the final step in the biosynthesis of aureothin (PubMed:15612710, PubMed:18855960, PubMed:21280577).
  Evidence for the pathway: curator inference (PMID:14700630, PMID:15612710, PMID:18855960)
Member: Demethylluteothin O-methyltransferase, gene aurI, UniProt Q70KH3, EC 2.1.1.353
  demethylluteothin + S-adenosyl-L-methionine => luteothin + S-adenosyl-L-homocysteine [RHEA:59064] PMID:16292785
  Evidence for the pathway: curator inference (PMID:14700630, PMID:16292785)
